Reaction: 1-Phosphatidyl-1D-myo-inositol 3,4-bisphosphate + H2O = phosphatidylinositol 4-phosphate + phosphate
Not balanced or not checked.
Compounds:
- 1-Phosphatidyl-1D-myo-inositol 3,4-bisphosphate (MNXM732421; seedM:cpd13383), C11H14O19P3*2, charge -5, SMILES [*]C(=O)OC[C@H](COP(=O)([O-])O[C@H]1[C@H](O)[C@@H](O)[C@H](OP(=O)([O-])[O-])[C@@H](OP(=O)([O-])[O-])[C@H]1O)OC([*])=O
- H2O (WATER; mnx:WATER), H2O, charge 0, SMILES [H]O[H]
- phosphatidylinositol 4-phosphate (MNXM95573; chebi:37530)
- phosphate (MNXM9; chebi:43474), HO4P, charge -2, SMILES [H]OP(=O)([O-])[O-]

The same reaction in each source database:
- ModelSEED: H2O + 1-Phosphatidyl-1D-myo-inositol 3,4-bisphosphate = Phosphate + Phosphatidylinositol 4-phosphate

Names: 1-Phosphatidyl-1D-myo-inositol 3,4-bisphosphate 3-phosphohydrolase; R06875; phosphatidylinositol-3-phosphatase
EC numbers: 3.1.3.64 (phosphatidylinositol-3-phosphatase)
Source identifiers: ModelSEED rxn07174
MetaNetX MNXR135531
